MNXR146310: L-Rhamnose exchange

Reaction: 6-deoxy-hexose [side 1] = 6-deoxy-hexose [side 2]
Mass and charge balanced. Transport between compartments.
Compounds:
- 6-deoxy-hexose (MNXM733618; chebi:231571), C6H12O5, charge 0, SMILES CC1OC(O)C(O)C(O)C1O

The same reaction in each source database:
- BiGG EX_rmn_e (L-Rhamnose exchange): L-Rhamnose [model boundary] = L-Rhamnose [extracellular]
- BiGG RMN_Et (L-Rhamnose transport (transport mechanism unknown - evidence from biolog data)): L-Rhamnose [cytosol] = L-Rhamnose [extracellular]
- BiGG RMNtex (L-rhamnose transport via diffusion (extracellular to periplasm)): L-Rhamnose [periplasm] = L-Rhamnose [extracellular]
